Peroxynitrous Acid
Sus scrofa, Comparative Toxicogenomics Database, MeSH D030421

Peroxynitrous Acid results in increased expression of protein:
- HMOX1 (PMID 16371440)
